Text mining of the figure suggests these Homo sapiens genes: MAGI2, PTEN, TSC1, TSC2, RHEB
Text mining of the figure suggests these Mus musculus genes: Magi2, Pten, Tsc1, Tsc2, Rheb

Caption: The schematic model of the process of regulating Akt/mTOR signaling by NL3. NL3 recruiting MAGI-2 to plasma membrane which could bind and stabilize PTEN to suppress the Thr308 phosphorylation of Akt catalyzed by PI3K. Akt activation is required not only the phosphorylation of Thr308 site, but also the phosphorylation of Ser473 site by mTORC2. Activated Akt is able to activate mTORC1 directly or via TSC/Rheb pathway. The activated mTORC1 phosphorylates its downstream kinase S6K1 which regulates protein synthesis by activating the substrate S6.
Paper: Neuroligin 3 Regulates Dendritic Outgrowth by Modulating Akt/mTOR Signaling. Jing Xu, et al. Front Cell Neurosci. 2019;13:518. PMC6896717, F8
Pathway figure: The schematic model of the process of regulating Akt/mTOR signaling by NL3
